iSDY_1059: Murein Recycling
Organism: Shigella dysenteriae Sd197
37 reactions and 28 genes.

1. Murein D,D-endopeptidase (murein3px4p) (periplasm) (MDDEP2pp)
   H2O + Two disacharide linked murein units, tripeptide crosslinked tetrapeptide (A2pm->D-ala) (middle of chain) -> Two linked disacharide tetrapeptide and tripeptide murein units (uncrosslinked, middle of chain)  (periplasm)
   Genes: dacB or mepA or pbpG
   MetaNetX MNXR101435

2. Murein lytic transglycosylase (murein4p3p) (periplasm) (MLTGY2pp)
   Two linked disacharide tetrapeptide and tripeptide murein units (uncrosslinked, middle of chain) -> N-Acetyl-D-glucosamine(anhydrous)N-Acetylmuramyl-tripeptide + N-Acetyl-D-glucosamine(anhydrous)N-Acetylmuramyl-tetrapeptide  (periplasm)
   Genes: mltE or yfhD or mltC or slt or mltA or mltB
   MetaNetX MNXR143246

3. N-Acetyl-D-glucosamine(anhydrous)N-Acetylmuramyl-tripeptide amidase (periplasm) (AGM3PApp)
   N-Acetyl-D-glucosamine(anhydrous)N-Acetylmuramyl-tripeptide + H2O -> L-alanine-D-glutamate-meso-2,6-diaminoheptanedioate + N-Acetyl-D-glucosamine(anhydrous)N-Acetylmuramic acid  (periplasm)
   Genes: amiA or SDY_3034 or amiB
   MetaNetX MNXR95543

4. Tripeptide (LalaDgluMdap) transport via ABC system (periplasm) (3PEPTabcpp)
   L-alanine-D-glutamate-meso-2,6-diaminoheptanedioate [periplasm] + ATP [cytosol] + H2O [cytosol] -> L-alanine-D-glutamate-meso-2,6-diaminoheptanedioate [cytosol] + ADP [cytosol] + H+ [cytosol] + Phosphate [cytosol]
   Genes: SDY_1409 and oppB and oppC and oppD and oppF
   MetaNetX MNXR94970

5. L-alanyl-gamma-D-glutamyl-meso-diaminopimelate hydrolase (LADGMDH)
   L-alanine-D-glutamate-meso-2,6-diaminoheptanedioate + H2O -> Meso-2,6-Diaminoheptanedioate + L-alanine-D-glutamate  (cytosol)
   Genes: ycjI
   MetaNetX MNXR101002

6. L-alanyl-gamma-glutamate epimerase (ALAGLUE), EC 5.1.1.20
   L-alanine-D-glutamate <-> L-alanine-L-glutamate  (cytosol)
   Genes: ycjG
   Rhea 28394, 28395; KEGG R10938; MetaNetX MNXR95690

7. L-alanyl-gamma-L-glutamate peptidase (LALGP), EC 3.4.13.18
   L-alanine-L-glutamate + H2O -> L-Alanine + L-Glutamate  (cytosol)
   Genes: pepD
   Rhea 29336, 29337; MetaNetX MNXR101011

8. UDP-N-acetylmuramate:L-alanyl-gamma-D-glutamyl-meso-diaminopimelate ligase (UM3PL)
   L-alanine-D-glutamate-meso-2,6-diaminoheptanedioate + ATP + UDP-N-acetylmuramate -> ADP + H+ + Phosphate + UDP-N-acetylmuramoyl-L-alanyl-D-gamma-glutamyl-meso-2,6-diaminopimelate  (cytosol)
   Genes: yjfG
   MetaNetX MNXR143440

9. GlcNAc-anhMurNAc transport in via proton symport (periplasm) (AGMt2pp)
   N-Acetyl-D-glucosamine(anhydrous)N-Acetylmuramic acid [periplasm] + H+ [periplasm] -> N-Acetyl-D-glucosamine(anhydrous)N-Acetylmuramic acid [cytosol] + H+ [cytosol]
   Genes: ampG
   MetaNetX MNXR95555

10. N-Acetyl-D-glucosamine(anhydrous)N-Acetylmuramyl beta -1,4-N-acetylglucosaminidase (AGMH)
   N-Acetyl-D-glucosamine(anhydrous)N-Acetylmuramic acid + H2O -> N-Acetyl-D-glucosamine + 1,6-anhydrous-N-Acetylmuramate  (cytosol)
   Genes: ycfO
   MetaNetX MNXR95550

11. N-acetylglucosamine kinase (ACGAMK), EC 2.7.1.59
   N-Acetyl-D-glucosamine + ATP -> N-Acetyl-D-glucosamine 6-phosphate + ADP + H+  (cytosol)
   Genes: ycfX
   Rhea 17420, 17418; KEGG R01201; MetaNetX MNXR95249

12. 1,6-anhydrous-N-Acetylmuramate kinase (ANHMK)
   1,6-anhydrous-N-Acetylmuramate + ATP + H2O -> N-acetylmuramate 6-phosphate + ADP + H+  (cytosol)
   Genes: SDY_1863
   MetaNetX MNXR95840

13. GlcNAc-anhMurNAc tripeptide transport in via proton symport (periplasm) (AGM3Pt2pp)
   N-Acetyl-D-glucosamine(anhydrous)N-Acetylmuramyl-tripeptide [periplasm] + H+ [periplasm] -> N-Acetyl-D-glucosamine(anhydrous)N-Acetylmuramyl-tripeptide [cytosol] + H+ [cytosol]
   Genes: ampG
   MetaNetX MNXR95545

14. N-Acetyl-D-glucosamine(anhydrous)N-Acetylmuramyl-tripeptide amidase (AGM3PA)
   N-Acetyl-D-glucosamine(anhydrous)N-Acetylmuramyl-tripeptide + H2O -> L-alanine-D-glutamate-meso-2,6-diaminoheptanedioate + N-Acetyl-D-glucosamine(anhydrous)N-Acetylmuramic acid  (cytosol)
   Genes: ampD
   MetaNetX MNXR95543

15. N-Acetyl-D-glucosamine(anhydrous)N-Acetylmuramyl-tripeptide beta -1,4-N-acetylglucosaminidase (AGM3PH)
   N-Acetyl-D-glucosamine(anhydrous)N-Acetylmuramyl-tripeptide + H2O -> N-Acetyl-D-glucosamine + 1,6-anhydrous-N-Acetylmuramyl-tripeptide  (cytosol)
   Genes: ycfO
   MetaNetX MNXR95544

16. Anhydrous-N-Acetylmuramyl-tripeptide amidase (AM3PA)
   1,6-anhydrous-N-Acetylmuramyl-tripeptide + H2O -> L-alanine-D-glutamate-meso-2,6-diaminoheptanedioate + 1,6-anhydrous-N-Acetylmuramate  (cytosol)
   Genes: ampD
   MetaNetX MNXR95792

17. N-Acetyl-D-glucosamine(anhydrous)N-Acetylmuramyl-tetrapeptide amidase (periplasm) (AGM4PApp)
   N-Acetyl-D-glucosamine(anhydrous)N-Acetylmuramyl-tetrapeptide + H2O -> L-alanine-D-glutamate-meso-2,6-diaminoheptanedioate-D-alanine + N-Acetyl-D-glucosamine(anhydrous)N-Acetylmuramic acid  (periplasm)
   Genes: amiA or SDY_3034 or amiB
   MetaNetX MNXR95546

18. Tetrapeptide L,D-carboxypeptidase (periplasm) (4PCPpp)
   L-alanine-D-glutamate-meso-2,6-diaminoheptanedioate-D-alanine + H2O -> L-alanine-D-glutamate-meso-2,6-diaminoheptanedioate + D-Alanine  (periplasm)
   MetaNetX MNXR95049

19. Tetrapeptide (LalaDgluMdapDala) transport via ABC system (periplasm) (4PEPTabcpp)
   L-alanine-D-glutamate-meso-2,6-diaminoheptanedioate-D-alanine [periplasm] + ATP [cytosol] + H2O [cytosol] -> L-alanine-D-glutamate-meso-2,6-diaminoheptanedioate-D-alanine [cytosol] + ADP [cytosol] + H+ [cytosol] + Phosphate [cytosol]
   Genes: oppA and oppB and oppC and oppD and oppF
   MetaNetX MNXR95050

20. Tetrapeptide L,D-carboxypeptidase (4PCP)
   L-alanine-D-glutamate-meso-2,6-diaminoheptanedioate-D-alanine + H2O -> L-alanine-D-glutamate-meso-2,6-diaminoheptanedioate + D-Alanine  (cytosol)
   Genes: SDY_1232
   MetaNetX MNXR95049

21. UDP-N-acetylmuramate:L-alanyl-gamma-D-glutamyl-meso-diaminopimelate-D-alanine ligase (UM4PL)
   L-alanine-D-glutamate-meso-2,6-diaminoheptanedioate-D-alanine + ATP + UDP-N-acetylmuramate -> ADP + H+ + Phosphate + UDP-N-acetylmuramoyl-L-alanyl-D-gamma-glutamyl-meso-2,6-diaminopimelate-D-alanine  (cytosol)
   Genes: yjfG
   MetaNetX MNXR143441

22. UDP-N-acetylmuramoyl-L-alanyl-D-gamma-glutamyl-meso-2,6-diaminopimelate-D-alanine L,D-carboxypeptidase (UM4PCP)
   H2O + UDP-N-acetylmuramoyl-L-alanyl-D-gamma-glutamyl-meso-2,6-diaminopimelate-D-alanine -> D-Alanine + UDP-N-acetylmuramoyl-L-alanyl-D-gamma-glutamyl-meso-2,6-diaminopimelate  (cytosol)
   Genes: SDY_1232
   MetaNetX MNXR105116

23. N-Acetyl-D-glucosamine(anhydrous)N-Acetylmuramyl-tetrapeptide L,D-carboxypeptidase (periplasmic) (AGM4PCPpp)
   N-Acetyl-D-glucosamine(anhydrous)N-Acetylmuramyl-tetrapeptide + H2O -> D-Alanine + N-Acetyl-D-glucosamine(anhydrous)N-Acetylmuramyl-tripeptide  (periplasm)
   MetaNetX MNXR95547

24. GlcNAc-anhMurNAc tetrapeptide transport in via proton symport (periplasm) (AGM4Pt2pp)
   N-Acetyl-D-glucosamine(anhydrous)N-Acetylmuramyl-tetrapeptide [periplasm] + H+ [periplasm] -> N-Acetyl-D-glucosamine(anhydrous)N-Acetylmuramyl-tetrapeptide [cytosol] + H+ [cytosol]
   Genes: ampG
   MetaNetX MNXR95549

25. N-Acetyl-D-glucosamine(anhydrous)N-Acetylmuramyl-tetrapeptide amidase (AGM4PA)
   N-Acetyl-D-glucosamine(anhydrous)N-Acetylmuramyl-tetrapeptide + H2O -> L-alanine-D-glutamate-meso-2,6-diaminoheptanedioate-D-alanine + N-Acetyl-D-glucosamine(anhydrous)N-Acetylmuramic acid  (cytosol)
   Genes: ampD
   MetaNetX MNXR95546

26. N-Acetyl-D-glucosamine(anhydrous)N-Acetylmuramyl-tetrapeptide L,D-carboxypeptidase (AGM4PCP)
   N-Acetyl-D-glucosamine(anhydrous)N-Acetylmuramyl-tetrapeptide + H2O -> D-Alanine + N-Acetyl-D-glucosamine(anhydrous)N-Acetylmuramyl-tripeptide  (cytosol)
   Genes: SDY_1232
   MetaNetX MNXR95547

27. N-Acetyl-D-glucosamine(anhydrous)N-Acetylmuramyl-tetrapeptide beta -1,4-N-acetylglucosaminidase (AGM4PH)
   N-Acetyl-D-glucosamine(anhydrous)N-Acetylmuramyl-tetrapeptide + H2O -> N-Acetyl-D-glucosamine + 1,6-anhydrous-N-Acetylmuramyl-tetrapeptide  (cytosol)
   Genes: ycfO
   MetaNetX MNXR95548

28. Anhydrous-N-Acetylmuramyl-tetrapeptide amidase (AM4PA)
   1,6-anhydrous-N-Acetylmuramyl-tetrapeptide + H2O -> L-alanine-D-glutamate-meso-2,6-diaminoheptanedioate-D-alanine + 1,6-anhydrous-N-Acetylmuramate  (cytosol)
   Genes: ampD
   MetaNetX MNXR95793

29. Anhydrous-N-Acetylmuramyl-tetrapeptide L,D-carboxypeptidase (AM4PCP)
   1,6-anhydrous-N-Acetylmuramyl-tetrapeptide + H2O -> D-Alanine + 1,6-anhydrous-N-Acetylmuramyl-tripeptide  (cytosol)
   Genes: SDY_1232
   MetaNetX MNXR95794

30. Murein D,D-endopeptidase (murein5px4p) (periplasm) (MDDEP3pp)
   H2O + Two disacharide linked murein units, pentapeptide crosslinked tetrapeptide (A2pm->D-ala) (middle of chain) -> Two linked disacharide pentapeptide and tetrapeptide murein units (uncrosslinked, middle of chain)  (periplasm)
   Genes: dacB or mepA or pbpG
   MetaNetX MNXR101436

31. Murein D,D-endopeptidase (murein4px4px4p) (periplasm) (MDDEP4pp)
   H2O + Three disacharide linked murein units (tetrapeptide crosslinked tetrapeptide (A2pm->D-ala) & tetrapeptide corsslinked tetrapeptide (A2pm->D-ala)) (middle of chain) -> Three disacharide linked murein units (tetrapeptide crosslinked tetrapeptide (A2pm->D-ala), one uncrosslinked tetrapaptide) (middle of chain)  (periplasm)
   Genes: dacB or mepA or pbpG
   MetaNetX MNXR143211

32. Murein lytic transglycosylase (murein4px4p4p) (periplasm) (MLTGY4pp)
   Three disacharide linked murein units (tetrapeptide crosslinked tetrapeptide (A2pm->D-ala), one uncrosslinked tetrapaptide) (middle of chain) -> N-Acetyl-D-glucosamine(anhydrous)N-Acetylmuramyl-tetrapeptide + Two disacharide linked murein units, tetrapeptide corsslinked tetrapeptide (A2pm->D-ala) (middle of chain)  (periplasm)
   Genes: mltB or mltE or mltC or yfhD or slt or mltA
   MetaNetX MNXR143248

33. Murein D,D-endopeptidase (murein4px4p) (periplasm) (MDDEP1pp)
   H2O + Two disacharide linked murein units, tetrapeptide corsslinked tetrapeptide (A2pm->D-ala) (middle of chain) -> Two linked disacharide tetrapeptide murein units (uncrosslinked, middle of chain)  (periplasm)
   Genes: dacB or mepA or pbpG
   MetaNetX MNXR143210

34. Murein lytic transglycosylase (murein4p4p) (periplasm) (MLTGY1pp)
   Two linked disacharide tetrapeptide murein units (uncrosslinked, middle of chain) -> 2 N-Acetyl-D-glucosamine(anhydrous)N-Acetylmuramyl-tetrapeptide  (periplasm)
   Genes: yfhD or mltC or slt or mltA or mltB or mltE
   MetaNetX MNXR143245

35. Murein L,D-endopeptidase (murein3px3p) (periplasm) (MLDEP1pp)
   H2O + Two disacharide linked murein units, tripeptide crosslinked tripeptide (A2pm->A2pm) (middle of chain) -> Two linked disacharide tripeptide murein units (uncrosslinked, middle of chain)  (periplasm)
   MetaNetX MNXR143242

36. Murein lytic transglycosylase (murein3p3p) (periplasm) (MLTGY3pp)
   Two linked disacharide tripeptide murein units (uncrosslinked, middle of chain) -> 2 N-Acetyl-D-glucosamine(anhydrous)N-Acetylmuramyl-tripeptide  (periplasm)
   Genes: mltE or mltC or yfhD or slt or mltA or mltB
   MetaNetX MNXR143247

37. Murein L,D-endopeptidase (murein5px3p) (periplasm) (MLDEP2pp)
   H2O + Two disacharide linked murein units, pentapeptide corsslinked tripeptide (A2pm->A2pm) (middle of chain) -> Two linked disacharide pentapeptide and tripeptide murein units (uncrosslinked, middle of chain)  (periplasm)
   MetaNetX MNXR143243

Genes: SDY_1232, oppA, oppB, oppC, oppD, oppF, ycfX, SDY_1409, ampD, amiA, SDY_3034, amiB, ycfO, ampG, ycjG, SDY_1863, ycjI, pepD, dacB, mepA, pbpG, yfhD, mltC, slt, mltA, mltB, mltE, yjfG